Penam (cpd11668) in ModelSEED biochemistry

formula C9H10N2O4RS, charge -1, mass 243.0; SMILES *C(=O)N[C@@H]1C(=O)N2[C@@H]1SC(C)(C)[C@@H]2C(=O)[O-]

Synonyms: Penicillin; a penicillin; penicillin; penicillin anion; penicillin anions

KEGG C00395; ChEBI 51356; BiGG pencil

Formed in:
- H2O + Isopenicillin N + Acyl-CoA <=> CoA + H+ + L-2-Aminoadipate + Penam (rxn07098, EC 2.3.1.164)
Consumed in:
- H2O + Penam <=> Carboxylic acid + 6-Aminopenicillanate (rxn06112, EC 3.5.1.11)
- H2O + Penam <=> H+ + Penicilloic acid (rxn07099, EC 3.5.2.6)
- H2O + H+ + Penam <=> Formate + 6-Aminopenicillanate (rxn10063, EC 3.5.1.11)
- H2O + Penam <=> 6-Aminopenicillanate + a carboxylate (rxn49218)